Organism: Mus musculus
Source: miRTarBase
Content: experimentally tested microRNA to target interactions; genes are those of the organism named

Weak evidence from HITS-CLIP聽, PMID 24038734 (1):
- Serpine1 (serine (or cysteine) peptidase inhibitor, clade E, member 1)

microRNA: hsa-miR-449c-5p
